Thiamine diphosphate biosynthesis in Burkholderia thailandensis (strain ATCC 700388 / DSM 13276 / CCUG 48851 / CIP 106301 / E264)

Class: Cofactor biosynthesis

Member: Phosphomethylpyrimidine synthase, gene thiC (BTH_I2844), UniProt Q2SUP3, EC 4.1.99.17
  5-amino-1-(5-phospho-beta-D-ribosyl)imidazole + S-adenosyl-L-methionine = 4-amino-2-methyl-5-(phosphooxymethyl)pyrimidine + CO + 5'-deoxyadenosine + formate + L-methionine + 3 H(+) [RHEA:24840]
  Cofactors: [4Fe-4S] cluster
  Evidence for the pathway: by sequence model
Member: Thiazole synthase, gene thiG (BTH_I3006), UniProt Q2SU89, EC 2.8.1.10
  [ThiS sulfur-carrier protein]-C-terminal-Gly-aminoethanethioate + 2-iminoacetate + 1-deoxy-D-xylulose 5-phosphate = [ThiS sulfur-carrier protein]-C-terminal Gly-Gly + 2-[(2R,5Z)-2-carboxy-4-methylthiazol-5(2H)-ylidene]ethyl phosphate + 2 H2O + H(+) [RHEA:26297]
  Location: Cytoplasm
  Evidence for the pathway: by sequence model

Sub-pathway: 4-methyl-5-(2-phosphoethyl)-thiazole from 5-(2-hydroxyethyl)-4-methylthiazole
Step 1 of 1: Hydroxyethylthiazole kinase, gene thiM (BTH_II1271), UniProt Q2T5T2, EC 2.7.1.50
  5-(2-hydroxyethyl)-4-methylthiazole + ATP = 4-methyl-5-(2-phosphooxyethyl)-thiazole + ADP + H(+) [RHEA:24212]
  Cofactors: Mg(2+)
  Evidence for the pathway: by sequence model
